Proposed pathway of Hx (↓Po2)/EL-induced cell death
Hypoxia sensitization of hepatocytes to neutrophil elastase-mediated cell death depends on MAPKs and HIF-1α. Erica M. Sparkenbaugh, et al. Am J Physiol Gastrointest Liver Physiol. 2012 Apr 1;302(7):G748-G757. PMC3330781, F11

Proposed pathway of Hx (↓Po2)/EL-induced cell death. Hx/EL increased HIF-1α accumulation and activation, leading to increased transcription of HIF-1α-directed genes BNIP3 and Nix (–7). Hx/EL also enhanced activation of p38 (). Inhibition of p38 reduced BNIP3 expression () and protected cells from Hx/EL-induced cell death (). Deficiency in HIF-1α signaling attenuated BNIP3 expression () and protected cells from Hx/EL cytotoxicity (). Hx/EL resulted in enhanced lipid peroxidation, which is involved in cell death ().

Automatic matches of the figure's words to Homo sapiens gene names (unchecked): MAPK14, HIF1A, MAPK13, BNIP3L, MAPK11, MAPK12, BNIP3, ARNT
